MNXR169017: reaction in the MetaNetX namespace

Reaction: oxidized [electron-transfer flavoprotein] (MNXM1090203) + docosanoyl-CoA (MNXM726559) = reduced [electron-transfer flavoprotein] (MNXM1090204) + (2E)-docosenoyl-CoA (MNXM741760)
Not balanced or not checked.
Compounds:
- oxidized [electron-transfer flavoprotein] (MNXM1090203; rheaG:10685)
- docosanoyl-CoA (MNXM726559; chebi:65059), C43H74N7O17P3S, charge -4, SMILES CCCCCCCCCCCCCCCCCCCCCC(=O)SCCNC(=O)CCNC(=O)[C@H](O)C(C)(C)COP(=O)([O-])OP(=O)([O-])OC[C@H]1O[C@@H](N2C=NC3=C2N=CN=C3N)[C@H](O)[C@@H]1OP(=O)([O-])[O-]
- reduced [electron-transfer flavoprotein] (MNXM1090204; rheaG:10686)
- (2E)-docosenoyl-CoA (MNXM741760; chebi:74692), C43H72N7O17P3S, charge -4, SMILES CCCCCCCCCCCCCCCCCCC/C=C/C(=O)SCCNC(=O)CCNC(=O)[C@H](O)C(C)(C)COP(=O)([O-])OP(=O)([O-])OC[C@H]1O[C@@H](N2C=NC3=C2N=CN=C3N)[C@H](O)[C@@H]1OP(=O)([O-])[O-]

The same reaction in each source database:
- Rhea 47228: docosanoyl-CoA + oxidized [electron-transfer flavoprotein] + H(+) = (2E)-docosenoyl-CoA + reduced [electron-transfer flavoprotein]
